Acetate CoA-transferase subunit beta (atoA, b2222, UniProt P76459); also called Acetyl-CoA:acetoacetate-CoA transferase subunit beta

Organism: Escherichia coli K-12 MG1655
EC: 2.8.3.8
General function: Involved in CoA-transferase activity
Specific function: Acyl-CoA + acetate = a fatty acid anion + acetyl-CoA

Reactions:
Butanoyl-CoA + Acetic acid <=> Butyric acid + Acetyl-CoA
Acyl-CoA + Acetic acid <=> Fatty acid anion + Acetyl-CoA
Acetyl-CoA + 3-Hydroxy-5-oxohexanoate => Acetic acid + 3-Hydroxy-5-oxohexanoyl-CoA
a 2,3,4-saturated fatty acyl CoA + Acetic acid <=> a fatty acid + Acetyl-CoA
Acyl-CoA + Acetic acid => a fatty acid anion + Acetyl-CoA

Metabolites:
3-Hydroxy-5-oxohexanoate; 3-Hydroxy-5-oxohexanoyl-CoA; Acetic acid; Acetoacetic acid; Acetoacetyl-CoA; Acetyl-CoA; Butyric acid; Butyryl-CoA; Hexanoate (N-C6:0); Hexanoyl-CoA

Gene Ontology:
Function: catalytic activity; CoA-transferase activity; transferase activity; transferase activity, transferring sulfur-containing groups
Process: metabolic process

References:
PMID 9278503, PMID 16738553, PMID 9097040